Complex: TNFalpha-NFkappa B signaling complex
Species: Homo sapiens
Database: CORUM
Synonyms: TNF-alpha/Nf-kappa B signaling complex (RPL6, RPL30, RPS13, CHUK, DDX3X, NFKB2, NFKBIB, REL, IKBKG, NFKB1, MAP3K8, RELB, GLG1, NFKBIA, RELA, TNIP2, GTF2I)
Functions: cytokine activity; canonical NF-kappaB signal transduction
Cell line: HEK293 cells
Purification: tandem affinity purification
Reference: PMID 14743216

Subunits (17):
- CHUK (component of inhibitor of nuclear factor kappa B kinase complex): Inhibitor of nuclear factor kappa-B kinase subunit alpha
- DDX3X (DEAD-box helicase 3 X-linked): ATP-dependent RNA helicase DDX3X
- GLG1 (golgi glycoprotein 1): Golgi apparatus protein 1
- GTF2I (general transcription factor IIi): General transcription factor II-I
- IKBKG (inhibitor of nuclear factor kappa B kinase regulatory subunit gamma): NF-kappa-B essential modulator
- MAP3K8 (mitogen-activated protein kinase kinase kinase 8): Mitogen-activated protein kinase kinase kinase 8
- NFKB1 (nuclear factor kappa B subunit 1): Nuclear factor NF-kappa-B p105 subunit
- NFKB2 (nuclear factor kappa B subunit 2): Nuclear factor NF-kappa-B p100 subunit
- NFKBIA (NFKB inhibitor alpha): NF-kappa-B inhibitor alpha
- NFKBIB (NFKB inhibitor beta): NF-kappa-B inhibitor beta
- REL (REL proto-oncogene, NF-kB subunit): Proto-oncogene c-Rel
- RELA (RELA proto-oncogene, NF-kB subunit): Transcription factor p65
- RELB (RELB proto-oncogene, NF-kB subunit): Transcription factor RelB
- RPL30 (ribosomal protein L30): Large ribosomal subunit protein eL30
- RPL6 (ribosomal protein L6): Large ribosomal subunit protein eL6
- RPS13 (ribosomal protein S13): Small ribosomal subunit protein uS15
- TNIP2 (TNFAIP3 interacting protein 2): TNFAIP3-interacting protein 2
